MNXR205254: reaction in the MetaNetX namespace

Reaction: (2E)-dodecenoyl-CoA (MNXM1104661) + O2 (MNXM735438) = CoA (MNXM727276) + (4R,6Z)-4-hydroxydodec-6-enoic acid (MNXM747406)
Not balanced or not checked.

The same reaction in each source database:
- VMH HMR_1185: Coenzyme A + 4(R)-hydroxy-dodec-6Z-enoate => O2 + h + trans-Dodec-2-enoyl-CoA
